Aromatic Compound Biosynthesis

ModelSEED biochemistry holds 150 reactions in this class.

Narrower classes: 3-Dehydroquinate Biosynthesis; 4-Hydroxybenzoate Biosynthesis; Benzoate Biosynthesis; Chorismate Biosynthesis; Halogenated Aromatic Compound Biosynthesis; Salicylate Biosynthesis; Volatile Benzenoid Biosynthesis

Pathways whose reactions all fall in this class (46):
- 1,3,5-trimethoxybenzene biosynthesis (3 reactions)
- 2,3-dihydroxybenzoate biosynthesis (4 reactions)
- 3,5-dimethoxytoluene biosynthesis (2 reactions)
- 3-dehydroquinate biosynthesis I (2 reactions)
- 3-dehydroquinate biosynthesis II (archaea) (6 reactions)
- 3-dimethylallyl-4-hydroxybenzoate biosynthesis (4 reactions)
- 4-hydroxybenzoate biosynthesis I (eukaryotes) (5 reactions)
- 4-hydroxybenzoate biosynthesis II (bacteria) (1 reactions)
- 4-hydroxybenzoate biosynthesis III (plants) (7 reactions)
- 4-hydroxybenzoate biosynthesis IV (plants) (2 reactions)
- 4-hydroxyphenylpyruvate biosynthesis (1 reactions)
- benzoate biosynthesis I (CoA-dependent, β-oxidative) (9 reactions)
- benzoate biosynthesis II (CoA-independent, non-β-oxidative) (4 reactions)
- benzoate biosynthesis III (CoA-dependent, non-β-oxidative) (5 reactions)
- benzoate degradation II (aerobic and anaerobic) (1 reactions)
- benzoyl-CoA biosynthesis (3 reactions)
- benzoylanthranilate biosynthesis (1 reactions)
- brominated pyrroles biosynthesis (7 reactions)
- chorismate biosynthesis from 3-dehydroquinate (10 reactions)
- chorismate biosynthesis I (12 reactions)
- chorismate biosynthesis II (archaea) (16 reactions)
- gallate biosynthesis (3 reactions)
- o-diquinones biosynthesis (1 reactions)
- oligomeric urushiol biosynthesis (4 reactions)
- phaselate biosynthesis (6 reactions)
- phenolic malonylglucosides biosynthesis (7 reactions)
- phenylethanol biosynthesis (5 reactions)
- phenylethanol glycoconjugate biosynthesis (2 reactions)
- phenylethyl acetate biosynthesis (1 reactions)
- polybrominated biphenyls and diphenyl ethers biosynthesis (9 reactions)
- polybrominated dihydroxylated diphenyl ethers biosynthesis (8 reactions)
- polybrominated phenols biosynthesis (4 reactions)
- pyoluteorin biosynthesis (7 reactions)
- salicin biosynthesis (7 reactions)
- salicortin biosynthesis (13 reactions)
- salicylate biosynthesis I (3 reactions)
- salicylate biosynthesis II (2 reactions)
- salicylate degradation II (2 reactions)
- salicylate glucosides biosynthesis I (3 reactions)
- salicylate glucosides biosynthesis II (4 reactions)
- salicylate glucosides biosynthesis III (2 reactions)
- salicylate glucosides biosynthesis IV (2 reactions)
- spongiadioxin C biosynthesis (7 reactions)
- superpathway of polybrominated aromatic compound biosynthesis (20 reactions)
- trans-cinnamoyl-CoA biosynthesis (2 reactions)
- volatile benzenoid biosynthesis I (ester formation) (4 reactions)